Candidate Homo sapiens genes, from OCR of the figure and alias matching: TNF, COMT, IPAN

Caption: Mechanistic overview of colon-dependent catechol-O-methyltransferase (COMT) and its role in visceral pain. Both central and peripheral pathways are involved in visceral pain following GI tract infection. Gut barrier dysfunction, immune activation, and neural hypersensitivity all contribute to the pathogenesis of visceral pain. In epithelial, neuronal, and macrophage cells, colon-dependent COMT expression is reduced, resulting in dysregulated inflammatory responses. Upregulation of nuclear factor kappa-light-chain-enhancer of activated B cells (NF-κB) and miR-155, coupled with the suppression of Src homology 2 domain-containing inositol phosphatase 1 (SHIP-1), leads to increased TNF-α production, amplifying nociceptive signaling. Pro-inflammatory cytokines such as TNF-α activate NF-κB pathways within DRG and spinal dorsal horn neurons, further sensitizing pain pathways and transmitting signals to the brain stem, limbic system, and somatosensory cortex
Paper: Molecular Mechanisms and Pathways in Visceral Pain. Qiqi Zhou, et al. Cells. 2025 Aug;14(15). PMC12345894, F2
Pathway figure: Mechanistic overview of colon-dependent catechol-O-methyltransferase (COMT) and its role in visceral pain
